AKR1C2 (Aldo-keto reductase family 1 member C2, P52895), Homo sapiens
============================================================

Lipid metabolism enzyme curated in SwissLipids (SLP:000000803). Curated reactions: 15.

1. 17beta-hydroxy-5alpha-androstan-3-one + NADPH + H(+) => 5alpha-androstane-3alpha,17beta-diol + NADP(+) (RHEA:42118)
2. 17beta-hydroxy-5alpha-androstan-3-one + NADH + H(+) => 5alpha-androstane-3alpha,17beta-diol + NAD(+) (RHEA:42006)
3. estrone + NADPH + H(+) => 17beta-estradiol + NADP(+) (RHEA:24618)
4. estrone + NADH + H(+) => 17beta-estradiol + NAD(+) (RHEA:24614)
5. progesterone + NADPH + H(+) => (20S)-hydroxypregn-4-en-3-one + NADP(+) (RHEA:42114)
6. progesterone + NADH + H(+) => (20S)-hydroxypregn-4-en-3-one + NAD(+) (RHEA:42110)
7. androsterone + NADP+ => 5alpha-androstane-3,17-dione + NADPH + H+ (RHEA:20378)
8. NADP+ + 5alpha-androstane-3alpha,17beta-diol => NADPH + 17beta-hydroxy-5alpha-androstan-3-one + H+ (RHEA:42117)
9. NAD+ + 5alpha-androstane-3alpha,17beta-diol => 17beta-hydroxy-5alpha-androstan-3-one + H+ + NADH (RHEA:42005)
10. 17beta-estradiol + NADP+ => estrone + H+ + NADPH (RHEA:24617)
11. 17beta-estradiol + NAD+ => NADH + estrone + H+ (RHEA:24613)
12. (20S)-20-hydroxypregn-4-en-3-one + NADP+ => NADPH + H+ + progesterone (RHEA:42113)
13. NAD+ + (20S)-20-hydroxypregn-4-en-3-one => progesterone + H+ + NADH (RHEA:42109)
14. 5alpha-dihydrotestosterone sulfate + NADPH + H(+) => (3alpha,5alpha,17beta)-3-hydroxy-androstan-17-yl sulfate + NADP(+) (RHEA:53138)
15. 5alpha-androstane-3alpha,17beta-diol + NAD(+) => 3alpha-hydroxy-5alpha-androstan-17-one + H(+) + NADH (RHEA:42125)